MNXR196379: 9-cis-10'-apo-beta-carotenal cleavage dioxygenase

Reaction: (2E,4E,6E)-7-hydroxy-4-methylhepta-2,4,6-trienal (MNXM1372594) + (11R)-carlactone (MNXM97144) = 2 O2 (MNXM735438) + 9-cis-10'-apo-beta-carotenal (MNXM97083)
Mass and charge balanced.
EC numbers: 1.13.11.-; 1.13.11.69 (carlactone synthase)

The same reaction in each source database:
- ModelSEED rxn37741 (9-cis-10'-apo-beta-carotenal cleavage dioxygenase; 9-cis-10'-apo-beta-carotenal:O2 oxidoreductase (14,15-cleaving, carlactone-forming); RXN-13643.c): 2 O2 + 9-cis-10'-apo-beta-carotenal = carlactone + (2E,4E,6E)-7-hydroxy-4-methylhepta-2,4,6-trienal
